EC 2.5.1.135: validamine 7-phosphate valienyltransferase

Reaction catalysed:
- validamine 7-phosphate + GDP-valienol = validoxylamine A 7'-phosphate + GDP + H(+)
Comments:
- The enzyme, characterized from several Streptomyces strains, is involved in the biosynthesis of the antifungal agent validamycin A.
Class: Transferases (EC 2.-.-.-) > Transferring alkyl or aryl groups, other than methyl groups (EC 2.5.-.-) > Transferring alkyl or aryl groups, other than methyl groups (EC 2.5.1.-)
Rhea reactions: validamine 7-phosphate + GDP-valienol = validoxylamine A 7'-phosphate + GDP + H(+) (RHEA:32119)

Swiss-Prot proteins (2 in 2 organisms):
- Streptomyces hygroscopicus subsp. jinggangensis (strain 5008): valL (H2K885)
- Streptomyces hygroscopicus subsp. limoneus: vldE (Q15JG1)
